Organism: Sinorhizobium fredii (strain NBRC 101917 / NGR234)

Sub-pathway: L-threonine from L-aspartate
Step 4 of 5: Homoserine kinase, gene thrB (NGR_c05340), UniProt C3MHK2, EC 2.7.1.39
  L-homoserine + ATP = O-phospho-L-homoserine + ADP + H(+) [RHEA:13985]
  Evidence for the pathway: by sequence model

Pathway: L-threonine biosynthesis (amino-acid biosynthesis) in Sinorhizobium fredii (strain NBRC 101917 / NGR234).
